Pathway: L-fucose degradation
Organism: Haemophilus influenzae (strain PittEE)

Class: Carbohydrate degradation

Sub-pathway: L-lactaldehyde and glycerone phosphate from L-fucose
Step 1 of 3: L-fucose isomerase, gene fucI (CGSHiEE_02050), UniProt A5UAS8, EC 5.3.1.25
  L-fucose = L-fuculose [RHEA:17233]
  Cofactors: Mn(2+)
  Location: Cytoplasm
  Function: Converts the aldose L-fucose into the corresponding ketose L-fuculose.
  Evidence for the pathway: by sequence model
